Curated chemical-gene interactions, Comparative Toxicogenomics Database (part 8 of 11)
Organism: Mus musculus

- Curcumin inhibits the reaction [the compound results in increased phosphorylation of RELA protein] (PMID 31712109)
- [diethyl phthalate co-treated with Diethylhexyl Phthalate co-treated with diisononyl phthalate co-treated with the compound co-treated with diisobutyl phthalate co-treated with butylbenzyl phthalate] affects the expression of RETSAT mRNA (PMID 39150890)
- [diethyl phthalate co-treated with Diethylhexyl Phthalate co-treated with diisononyl phthalate co-treated with the compound co-treated with diisobutyl phthalate co-treated with butylbenzyl phthalate] affects the expression of RGS2 mRNA (PMID 39150890)
- [diethyl phthalate co-treated with Diethylhexyl Phthalate co-treated with diisononyl phthalate co-treated with the compound co-treated with diisobutyl phthalate co-treated with butylbenzyl phthalate] affects the expression of RGS4 mRNA (PMID 39150890)
- [diethyl phthalate co-treated with Diethylhexyl Phthalate co-treated with diisononyl phthalate co-treated with the compound co-treated with diisobutyl phthalate co-treated with butylbenzyl phthalate] affects the expression of RHOX12 mRNA (PMID 39150890)
- [diethyl phthalate co-treated with Diethylhexyl Phthalate co-treated with diisononyl phthalate co-treated with the compound co-treated with diisobutyl phthalate co-treated with butylbenzyl phthalate] affects the expression of RNF125 mRNA (PMID 39150890)
- [diethyl phthalate co-treated with Diethylhexyl Phthalate co-treated with diisononyl phthalate co-treated with the compound co-treated with diisobutyl phthalate co-treated with butylbenzyl phthalate] affects the expression of RNF145 mRNA (PMID 39150890)
- [the compound co-treated with Diethylhexyl Phthalate co-treated with butylbenzyl phthalate] affects the expression of RNPS1 protein (PMID 38995844)
- [the compound co-treated with Nanotubes, Carbon] results in increased expression of RPL4 protein (PMID 34864091)
- [the compound co-treated with Nanotubes, Carbon] results in increased expression of RPS15 protein (PMID 34864091)
- [diethyl phthalate co-treated with Diethylhexyl Phthalate co-treated with diisononyl phthalate co-treated with the compound co-treated with diisobutyl phthalate co-treated with butylbenzyl phthalate] affects the expression of RRAS2 mRNA (PMID 39150890)
- [Diethylhexyl Phthalate co-treated with the compound co-treated with butylbenzyl phthalate co-treated with 4-nonylphenol co-treated with 4-tert-octylphenol] results in increased expression of RTRAF mRNA (PMID 30698749)
- [diethyl phthalate co-treated with Diethylhexyl Phthalate co-treated with diisononyl phthalate co-treated with the compound co-treated with diisobutyl phthalate co-treated with butylbenzyl phthalate] affects the expression of SAA3 mRNA (PMID 39150890)
- [diethyl phthalate co-treated with Diethylhexyl Phthalate co-treated with diisononyl phthalate co-treated with the compound co-treated with diisobutyl phthalate co-treated with butylbenzyl phthalate] affects the expression of SAMD4B mRNA (PMID 39150890)
- [the compound co-treated with Nanotubes, Carbon] results in decreased expression of SCAF8 protein (PMID 34864091)
- [diethyl phthalate co-treated with Diethylhexyl Phthalate co-treated with diisononyl phthalate co-treated with the compound co-treated with diisobutyl phthalate co-treated with butylbenzyl phthalate] affects the expression of SCARA5 mRNA (PMID 39150890)
- [dimethyl phthalate co-treated with diethyl phthalate co-treated with the compound co-treated with butylbenzyl phthalate co-treated with Diethylhexyl Phthalate] results in increased expression of SCARB1 mRNA (PMID 35739735)
- [bisphenol A co-treated with Diethylhexyl Phthalate co-treated with the compound co-treated with butylbenzyl phthalate co-treated with diethyl phthalate co-treated with di-n-octyl phthalate co-treated with diisodecyl phthalate co-treated with diisononyl phthalate] results in increased expression of SCD1 mRNA (PMID 35739755)
- [diethyl phthalate co-treated with Diethylhexyl Phthalate co-treated with diisononyl phthalate co-treated with the compound co-treated with diisobutyl phthalate co-treated with butylbenzyl phthalate] affects the expression of SCD4 mRNA (PMID 39150890)
- [diethyl phthalate co-treated with Diethylhexyl Phthalate co-treated with diisononyl phthalate co-treated with the compound co-treated with diisobutyl phthalate co-treated with butylbenzyl phthalate] affects the expression of SCG5 mRNA (PMID 39150890)
- [diethyl phthalate co-treated with Diethylhexyl Phthalate co-treated with diisononyl phthalate co-treated with the compound co-treated with diisobutyl phthalate co-treated with butylbenzyl phthalate] affects the expression of SELENOP mRNA (PMID 39150890)
- [diethyl phthalate co-treated with Diethylhexyl Phthalate co-treated with diisononyl phthalate co-treated with the compound co-treated with diisobutyl phthalate co-treated with butylbenzyl phthalate] affects the expression of SEMA7A mRNA (PMID 39150890)
- [diethyl phthalate co-treated with Diethylhexyl Phthalate co-treated with diisononyl phthalate co-treated with the compound co-treated with diisobutyl phthalate co-treated with butylbenzyl phthalate] affects the expression of SERPINB1A mRNA (PMID 39150890)
- [diethyl phthalate co-treated with Diethylhexyl Phthalate co-treated with diisononyl phthalate co-treated with the compound co-treated with diisobutyl phthalate co-treated with butylbenzyl phthalate] affects the expression of SERPINB6B mRNA (PMID 39150890)
- [diethyl phthalate co-treated with Diethylhexyl Phthalate co-treated with diisononyl phthalate co-treated with the compound co-treated with diisobutyl phthalate co-treated with butylbenzyl phthalate] affects the expression of SERPINB9E mRNA (PMID 39150890)
- [diethyl phthalate co-treated with Diethylhexyl Phthalate co-treated with the compound co-treated with diisobutyl phthalate co-treated with diisononyl phthalate co-treated with butylbenzyl phthalate] results in decreased secretion of SERPINF1 protein (PMID 38954831)
- [diethyl phthalate co-treated with Diethylhexyl Phthalate co-treated with diisononyl phthalate co-treated with the compound co-treated with diisobutyl phthalate co-treated with butylbenzyl phthalate] affects the expression of SERPINF1 mRNA (PMID 39150890)
- [the compound co-treated with Diethylhexyl Phthalate co-treated with butylbenzyl phthalate] affects the expression of SF3B1 protein (PMID 38995844)
- [diethyl phthalate co-treated with Diethylhexyl Phthalate co-treated with diisononyl phthalate co-treated with the compound co-treated with diisobutyl phthalate co-treated with butylbenzyl phthalate] affects the expression of SFRP1 mRNA (PMID 39150890)
- [diethyl phthalate co-treated with Diethylhexyl Phthalate co-treated with diisononyl phthalate co-treated with the compound co-treated with diisobutyl phthalate co-treated with butylbenzyl phthalate] affects the expression of SFRP2 mRNA (PMID 39150890)
- [the compound co-treated with Nanotubes, Carbon] results in increased expression of SH3BGRL protein (PMID 34864091)
- [diethyl phthalate co-treated with Diethylhexyl Phthalate co-treated with diisononyl phthalate co-treated with the compound co-treated with diisobutyl phthalate co-treated with butylbenzyl phthalate] affects the expression of SH3BP4 mRNA (PMID 39150890)
- [diethyl phthalate co-treated with Diethylhexyl Phthalate co-treated with diisononyl phthalate co-treated with the compound co-treated with diisobutyl phthalate co-treated with butylbenzyl phthalate] affects the expression of SH3BP5 mRNA (PMID 39150890)
- [diethyl phthalate co-treated with Diethylhexyl Phthalate co-treated with diisononyl phthalate co-treated with the compound co-treated with diisobutyl phthalate co-treated with butylbenzyl phthalate] affects the expression of SH3BP5L mRNA (PMID 39150890)
- [diethyl phthalate co-treated with Diethylhexyl Phthalate co-treated with diisononyl phthalate co-treated with the compound co-treated with diisobutyl phthalate co-treated with butylbenzyl phthalate] affects the expression of SIK1 mRNA (PMID 39150890)
- [diethyl phthalate co-treated with Diethylhexyl Phthalate co-treated with diisononyl phthalate co-treated with the compound co-treated with diisobutyl phthalate co-treated with butylbenzyl phthalate] results in increased expression of SIX1 mRNA (PMID 40323316)
- [diethyl phthalate co-treated with Diethylhexyl Phthalate co-treated with diisononyl phthalate co-treated with the compound co-treated with diisobutyl phthalate co-treated with butylbenzyl phthalate] affects the expression of SIX4 mRNA (PMID 39150890)
- [diethyl phthalate co-treated with Diethylhexyl Phthalate co-treated with diisononyl phthalate co-treated with the compound co-treated with diisobutyl phthalate co-treated with butylbenzyl phthalate] affects the expression of SLAIN1 mRNA (PMID 39150890)
- [diethyl phthalate co-treated with Diethylhexyl Phthalate co-treated with diisononyl phthalate co-treated with the compound co-treated with diisobutyl phthalate co-treated with butylbenzyl phthalate] affects the expression of SLC12A2 mRNA (PMID 39150890)
- [diethyl phthalate co-treated with Diethylhexyl Phthalate co-treated with diisononyl phthalate co-treated with the compound co-treated with diisobutyl phthalate co-treated with butylbenzyl phthalate] affects the expression of SLC12A7 mRNA (PMID 39150890)
- [diethyl phthalate co-treated with Diethylhexyl Phthalate co-treated with diisononyl phthalate co-treated with the compound co-treated with diisobutyl phthalate co-treated with butylbenzyl phthalate] affects the expression of SLC13A5 mRNA (PMID 39150890)
- [diethyl phthalate co-treated with Diethylhexyl Phthalate co-treated with diisononyl phthalate co-treated with the compound co-treated with diisobutyl phthalate co-treated with butylbenzyl phthalate] affects the expression of SLC16A3 mRNA (PMID 39150890)
- [diethyl phthalate co-treated with Diethylhexyl Phthalate co-treated with diisononyl phthalate co-treated with the compound co-treated with diisobutyl phthalate co-treated with butylbenzyl phthalate] affects the expression of SLC16A6 mRNA (PMID 39150890)
- [bisphenol A co-treated with Diethylhexyl Phthalate co-treated with diethyl phthalate co-treated with diisononyl phthalate co-treated with di-n-octyl phthalate co-treated with the compound co-treated with butylbenzyl phthalate co-treated with diisodecyl phthalate] results in decreased expression of SLC1A5 mRNA (PMID 37364641)
- [diethyl phthalate co-treated with Diethylhexyl Phthalate co-treated with diisononyl phthalate co-treated with the compound co-treated with diisobutyl phthalate co-treated with butylbenzyl phthalate] affects the expression of SLC1A6 mRNA (PMID 39150890)
- [diethyl phthalate co-treated with Diethylhexyl Phthalate co-treated with diisononyl phthalate co-treated with the compound co-treated with diisobutyl phthalate co-treated with butylbenzyl phthalate] affects the expression of SLC20A1 mRNA (PMID 39150890)
- [diethyl phthalate co-treated with Diethylhexyl Phthalate co-treated with diisononyl phthalate co-treated with the compound co-treated with diisobutyl phthalate co-treated with butylbenzyl phthalate] affects the expression of SLC24A3 mRNA (PMID 39150890)
- [the compound co-treated with Nanotubes, Carbon] results in decreased expression of SLC25A1 protein (PMID 34864091)
- [diethyl phthalate co-treated with Diethylhexyl Phthalate co-treated with diisononyl phthalate co-treated with the compound co-treated with diisobutyl phthalate co-treated with butylbenzyl phthalate] affects the expression of SLC25A15 mRNA (PMID 39150890)
- [diethyl phthalate co-treated with Diethylhexyl Phthalate co-treated with diisononyl phthalate co-treated with the compound co-treated with diisobutyl phthalate co-treated with butylbenzyl phthalate] affects the expression of SLC25A51 mRNA (PMID 39150890)
- [diethyl phthalate co-treated with Diethylhexyl Phthalate co-treated with diisononyl phthalate co-treated with the compound co-treated with diisobutyl phthalate co-treated with butylbenzyl phthalate] affects the expression of SLC27A1 mRNA (PMID 39150890)
- [diethyl phthalate co-treated with Diethylhexyl Phthalate co-treated with diisononyl phthalate co-treated with the compound co-treated with diisobutyl phthalate co-treated with butylbenzyl phthalate] affects the expression of SLC27A6 mRNA (PMID 39150890)
- [bisphenol A co-treated with Diethylhexyl Phthalate co-treated with diethyl phthalate co-treated with diisononyl phthalate co-treated with di-n-octyl phthalate co-treated with the compound co-treated with butylbenzyl phthalate co-treated with diisodecyl phthalate] results in decreased expression of SLC2A1 mRNA (PMID 37364641)
- [bisphenol A co-treated with Diethylhexyl Phthalate co-treated with the compound co-treated with butylbenzyl phthalate co-treated with diethyl phthalate co-treated with di-n-octyl phthalate co-treated with diisodecyl phthalate co-treated with diisononyl phthalate] results in increased expression of SLC2A2 mRNA (PMID 35739755)
- [the compound co-treated with Nanotubes, Carbon] results in increased expression of SLC2A2 protein (PMID 38285958)
- the compound promotes the reaction [[Streptozocin co-treated with Dietary Fats] results in decreased expression of SLC2A2 protein] (PMID 29526571)
- L 783281 inhibits the reaction [the compound promotes the reaction [[Streptozocin co-treated with Dietary Fats] results in decreased expression of SLC2A2 protein]] (PMID 29526571)
- [bisphenol A co-treated with Diethylhexyl Phthalate co-treated with diethyl phthalate co-treated with diisononyl phthalate co-treated with di-n-octyl phthalate co-treated with the compound co-treated with butylbenzyl phthalate co-treated with diisodecyl phthalate] results in decreased expression of SLC2A3 protein (PMID 37364641)
- [diethyl phthalate co-treated with Diethylhexyl Phthalate co-treated with diisononyl phthalate co-treated with the compound co-treated with diisobutyl phthalate co-treated with butylbenzyl phthalate] affects the expression of SLC36A2 mRNA (PMID 39150890)
- [diethyl phthalate co-treated with Diethylhexyl Phthalate co-treated with diisononyl phthalate co-treated with the compound co-treated with diisobutyl phthalate co-treated with butylbenzyl phthalate] affects the expression of SLC38A3 mRNA (PMID 39150890)
- [diethyl phthalate co-treated with Diethylhexyl Phthalate co-treated with diisononyl phthalate co-treated with the compound co-treated with diisobutyl phthalate co-treated with butylbenzyl phthalate] affects the expression of SLC38A5 mRNA (PMID 39150890)
- [diethyl phthalate co-treated with Diethylhexyl Phthalate co-treated with diisononyl phthalate co-treated with the compound co-treated with diisobutyl phthalate co-treated with butylbenzyl phthalate] affects the expression of SLC5A7 mRNA (PMID 39150890)
- [diethyl phthalate co-treated with Diethylhexyl Phthalate co-treated with diisononyl phthalate co-treated with the compound co-treated with diisobutyl phthalate co-treated with butylbenzyl phthalate] affects the expression of SLC6A7 mRNA (PMID 39150890)
- [diethyl phthalate co-treated with Diethylhexyl Phthalate co-treated with diisononyl phthalate co-treated with the compound co-treated with diisobutyl phthalate co-treated with butylbenzyl phthalate] affects the expression of SLC7A7 mRNA (PMID 39150890)
- [diethyl phthalate co-treated with Diethylhexyl Phthalate co-treated with diisononyl phthalate co-treated with the compound co-treated with diisobutyl phthalate co-treated with butylbenzyl phthalate] affects the expression of SLC7A8 mRNA (PMID 39150890)
- [diethyl phthalate co-treated with Diethylhexyl Phthalate co-treated with diisononyl phthalate co-treated with the compound co-treated with diisobutyl phthalate co-treated with butylbenzyl phthalate] affects the expression of SLC8A1 mRNA (PMID 39150890)
- [diethyl phthalate co-treated with Diethylhexyl Phthalate co-treated with diisononyl phthalate co-treated with the compound co-treated with diisobutyl phthalate co-treated with butylbenzyl phthalate] affects the expression of SLC9A3R1 mRNA (PMID 39150890)
- [diethyl phthalate co-treated with Diethylhexyl Phthalate co-treated with diisononyl phthalate co-treated with the compound co-treated with diisobutyl phthalate co-treated with butylbenzyl phthalate] affects the expression of SLFN2 mRNA (PMID 39150890)
- [diethyl phthalate co-treated with Diethylhexyl Phthalate co-treated with diisononyl phthalate co-treated with the compound co-treated with diisobutyl phthalate co-treated with butylbenzyl phthalate] affects the expression of SLIT3 mRNA (PMID 39150890)
- [diethyl phthalate co-treated with Diethylhexyl Phthalate co-treated with diisononyl phthalate co-treated with the compound co-treated with diisobutyl phthalate co-treated with butylbenzyl phthalate] affects the expression of SMAD7 mRNA (PMID 39150890)
- [diethyl phthalate co-treated with Diethylhexyl Phthalate co-treated with diisononyl phthalate co-treated with the compound co-treated with diisobutyl phthalate co-treated with butylbenzyl phthalate] affects the expression of SMPD3 mRNA (PMID 39150890)
- [diethyl phthalate co-treated with Diethylhexyl Phthalate co-treated with diisononyl phthalate co-treated with the compound co-treated with diisobutyl phthalate co-treated with butylbenzyl phthalate] affects the expression of SNN mRNA (PMID 39150890)
- [diethyl phthalate co-treated with Diethylhexyl Phthalate co-treated with diisononyl phthalate co-treated with the compound co-treated with diisobutyl phthalate co-treated with butylbenzyl phthalate] affects the expression of SNTB1 mRNA (PMID 39150890)
- [diethyl phthalate co-treated with Diethylhexyl Phthalate co-treated with diisononyl phthalate co-treated with the compound co-treated with diisobutyl phthalate co-treated with butylbenzyl phthalate] affects the expression of SOAT1 mRNA (PMID 39150890)
- [diethyl phthalate co-treated with Diethylhexyl Phthalate co-treated with diisononyl phthalate co-treated with the compound co-treated with diisobutyl phthalate co-treated with butylbenzyl phthalate] affects the expression of SOCS3 mRNA (PMID 39150890)
- [diethyl phthalate co-treated with the compound co-treated with diisobutyl phthalate co-treated with Diethylhexyl Phthalate co-treated with butylbenzyl phthalate co-treated with diisononyl phthalate] results in decreased expression of SOD1 mRNA (PMID 39947446)
- [diethyl phthalate co-treated with Diethylhexyl Phthalate co-treated with the compound co-treated with diisononyl phthalate co-treated with diisobutyl phthalate co-treated with butylbenzyl phthalate] results in decreased expression of SOD1 mRNA (PMID 28013214)
- Melatonin inhibits the reaction [the compound results in increased activity of SOD1 protein] (PMID 37277016)
- [diethyl phthalate co-treated with Diethylhexyl Phthalate co-treated with diisononyl phthalate co-treated with the compound co-treated with diisobutyl phthalate co-treated with butylbenzyl phthalate] affects the expression of SORD mRNA (PMID 39150890)
- [diethyl phthalate co-treated with Diethylhexyl Phthalate co-treated with diisononyl phthalate co-treated with the compound co-treated with diisobutyl phthalate co-treated with butylbenzyl phthalate] affects the expression of SOX9 mRNA (PMID 39150890)
- [Diethylhexyl Phthalate co-treated with the compound co-treated with butylbenzyl phthalate co-treated with 4-nonylphenol co-treated with 4-tert-octylphenol] results in decreased expression of SP1 mRNA (PMID 28611354, 29029336)
- [diethyl phthalate co-treated with Diethylhexyl Phthalate co-treated with diisononyl phthalate co-treated with the compound co-treated with diisobutyl phthalate co-treated with butylbenzyl phthalate] affects the expression of SPATA13 mRNA (PMID 39150890)
- [diethyl phthalate co-treated with Diethylhexyl Phthalate co-treated with diisononyl phthalate co-treated with the compound co-treated with diisobutyl phthalate co-treated with butylbenzyl phthalate] affects the expression of SPECC1 mRNA (PMID 39150890)
- [bisphenol A co-treated with Diethylhexyl Phthalate co-treated with the compound co-treated with butylbenzyl phthalate co-treated with diethyl phthalate co-treated with di-n-octyl phthalate co-treated with diisodecyl phthalate co-treated with diisononyl phthalate] results in increased expression of SQLE mRNA (PMID 35739755)
- [diethyl phthalate co-treated with Diethylhexyl Phthalate co-treated with diisononyl phthalate co-treated with the compound co-treated with diisobutyl phthalate co-treated with butylbenzyl phthalate] affects the expression of SQLE mRNA (PMID 39150890)
- [diethyl phthalate co-treated with Diethylhexyl Phthalate co-treated with diisononyl phthalate co-treated with the compound co-treated with diisobutyl phthalate co-treated with butylbenzyl phthalate] affects the expression of SRPX2 mRNA (PMID 39150890)
- [Diethylhexyl Phthalate co-treated with the compound co-treated with butylbenzyl phthalate co-treated with 4-nonylphenol co-treated with 4-tert-octylphenol] results in increased expression of STAR mRNA (PMID 28611354, 29029336)
- [Diethylhexyl Phthalate co-treated with the compound co-treated with diethyl phthalate co-treated with diisobutyl phthalate co-treated with butylbenzyl phthalate co-treated with diisononyl phthalate] results in decreased expression of STAR mRNA (PMID 30802670)
- [Diethylhexyl Phthalate co-treated with diethyl phthalate co-treated with the compound co-treated with butylbenzyl phthalate co-treated with diisononyl phthalate co-treated with diisobutyl phthalate] results in decreased expression of STAR mRNA (PMID 34597818)
- [diethyl phthalate co-treated with the compound co-treated with Diethylhexyl Phthalate co-treated with butylbenzyl phthalate co-treated with diisobutyl phthalate co-treated with diisononyl phthalate] results in increased expression of STAR mRNA (PMID 37839492)
- [diethyl phthalate co-treated with the compound co-treated with diisobutyl phthalate co-treated with Diethylhexyl Phthalate co-treated with butylbenzyl phthalate co-treated with diisononyl phthalate] affects the expression of STAR mRNA (PMID 39947446)
- [diethyl phthalate co-treated with Diethylhexyl Phthalate co-treated with the compound co-treated with diisononyl phthalate co-treated with diisobutyl phthalate co-treated with butylbenzyl phthalate] results in decreased expression of STAR mRNA (PMID 28013214)
- [dimethyl phthalate co-treated with diethyl phthalate co-treated with the compound co-treated with butylbenzyl phthalate co-treated with Diethylhexyl Phthalate] results in decreased expression of STAR mRNA (PMID 35739735)
- [the compound co-treated with Nanotubes, Carbon] results in increased expression of STAT3 protein (PMID 38285958)
- [the compound co-treated with Nanotubes, Carbon] results in increased expression of STAT6 protein (PMID 34864091)
- [diethyl phthalate co-treated with Diethylhexyl Phthalate co-treated with diisononyl phthalate co-treated with the compound co-treated with diisobutyl phthalate co-treated with butylbenzyl phthalate] affects the expression of STON2 mRNA (PMID 39150890)
- [diethyl phthalate co-treated with Diethylhexyl Phthalate co-treated with diisononyl phthalate co-treated with the compound co-treated with diisobutyl phthalate co-treated with butylbenzyl phthalate] affects the expression of SUCLG2 mRNA (PMID 39150890)
- [diethyl phthalate co-treated with Diethylhexyl Phthalate co-treated with diisononyl phthalate co-treated with the compound co-treated with diisobutyl phthalate co-treated with butylbenzyl phthalate] affects the expression of SULF1 mRNA (PMID 39150890)
- [the compound co-treated with Nanotubes, Carbon] results in decreased expression of SUPT16 protein (PMID 34864091)
- [the compound co-treated with Nanotubes, Carbon] results in increased expression of SUPT5 protein (PMID 34864091)
- [diethyl phthalate co-treated with Diethylhexyl Phthalate co-treated with diisononyl phthalate co-treated with the compound co-treated with diisobutyl phthalate co-treated with butylbenzyl phthalate] affects the expression of SYT11 mRNA (PMID 39150890)
- [diethyl phthalate co-treated with Diethylhexyl Phthalate co-treated with diisononyl phthalate co-treated with the compound co-treated with diisobutyl phthalate co-treated with butylbenzyl phthalate] affects the expression of TBL1XR1 mRNA (PMID 39150890)
- [diethyl phthalate co-treated with Diethylhexyl Phthalate co-treated with diisononyl phthalate co-treated with the compound co-treated with diisobutyl phthalate co-treated with butylbenzyl phthalate] affects the expression of TCHHL1 mRNA (PMID 39150890)
- [diethyl phthalate co-treated with Diethylhexyl Phthalate co-treated with diisononyl phthalate co-treated with the compound co-treated with diisobutyl phthalate co-treated with butylbenzyl phthalate] affects the expression of TCP11X2 mRNA (PMID 39150890)
- [diethyl phthalate co-treated with Diethylhexyl Phthalate co-treated with diisononyl phthalate co-treated with the compound co-treated with diisobutyl phthalate co-treated with butylbenzyl phthalate] affects the expression of TDRP mRNA (PMID 39150890)
- [diethyl phthalate co-treated with Diethylhexyl Phthalate co-treated with diisononyl phthalate co-treated with the compound co-treated with diisobutyl phthalate co-treated with butylbenzyl phthalate] affects the expression of TFRC mRNA (PMID 39150890)
- [diethyl phthalate co-treated with Diethylhexyl Phthalate co-treated with diisononyl phthalate co-treated with the compound co-treated with diisobutyl phthalate co-treated with butylbenzyl phthalate] affects the expression of TGFA mRNA (PMID 39150890)
- [bisphenol A co-treated with Diethylhexyl Phthalate co-treated with the compound co-treated with butylbenzyl phthalate co-treated with diethyl phthalate co-treated with di-n-octyl phthalate co-treated with diisodecyl phthalate co-treated with diisononyl phthalate] results in decreased expression of TGFB1 mRNA (PMID 35739755)
- [diethyl phthalate co-treated with Diethylhexyl Phthalate co-treated with diisononyl phthalate co-treated with the compound co-treated with diisobutyl phthalate co-treated with butylbenzyl phthalate] affects the expression of TGM2 mRNA (PMID 39150890)
- [diethyl phthalate co-treated with Diethylhexyl Phthalate co-treated with diisononyl phthalate co-treated with the compound co-treated with diisobutyl phthalate co-treated with butylbenzyl phthalate] affects the expression of THBS3 mRNA (PMID 39150890)
- [diethyl phthalate co-treated with Diethylhexyl Phthalate co-treated with diisononyl phthalate co-treated with the compound co-treated with diisobutyl phthalate co-treated with butylbenzyl phthalate] affects the expression of THBS4 mRNA (PMID 39150890)
- [diethyl phthalate co-treated with Diethylhexyl Phthalate co-treated with diisononyl phthalate co-treated with the compound co-treated with diisobutyl phthalate co-treated with butylbenzyl phthalate] affects the expression of THSD4 mRNA (PMID 39150890)
- [diethyl phthalate co-treated with Diethylhexyl Phthalate co-treated with diisononyl phthalate co-treated with the compound co-treated with diisobutyl phthalate co-treated with butylbenzyl phthalate] affects the expression of THSD7B mRNA (PMID 39150890)
- [bisphenol A co-treated with Diethylhexyl Phthalate co-treated with diethyl phthalate co-treated with diisononyl phthalate co-treated with di-n-octyl phthalate co-treated with the compound co-treated with butylbenzyl phthalate co-treated with diisodecyl phthalate] results in decreased expression of TJP1 protein (PMID 37364641)
- [diethyl phthalate co-treated with Diethylhexyl Phthalate co-treated with diisononyl phthalate co-treated with the compound co-treated with diisobutyl phthalate co-treated with butylbenzyl phthalate] affects the expression of TLNRD1 mRNA (PMID 39150890)
- [diethyl phthalate co-treated with Diethylhexyl Phthalate co-treated with diisononyl phthalate co-treated with the compound co-treated with diisobutyl phthalate co-treated with butylbenzyl phthalate] affects the expression of TMEM251 mRNA (PMID 39150890)

Compound: Dibutyl Phthalate (MeSH D003993)
